Synthesis and degradation of ketone bodies in an organism that the file does not name
Subsystem of OptFlux repository model iCyn731, a genome-scale metabolic model of an organism that the file does not name. It holds 1 reaction and 1 gene.
The model file names no subsystems; reactions are grouped by the subsystem or pathway that their identifiers have in BiGG, VMH, KEGG or MetaCyc, so a group may be only a fragment of its pathway.

reaction | equation | compartment | EC | gene rule | PMID
(S)-3-Hydroxy-3-methylglutaryl-CoA acetoacetyl-CoA-lyase | H2O + Acetyl-CoA + Acetoacetyl-CoA => H+ + CoA + HMG-CoA | cytosol | 2.3.3.10 | Cyan7425_2884 | -